# Ornithine decarboxylase, constitutive (speC, b2965, UniProt P21169)

Organism: Escherichia coli K-12 MG1655
EC: 4.1.1.17
General function: Involved in carboxy-lyase activity
Specific function: L-ornithine = putrescine + CO(2)

## Reactions
Ornithine => Putrescine + Carbon dioxide (PMID 22102590)

## Metabolites
Carbon dioxide; Ethylenediamine; Hydrogen ion; L-Ornithine; Ornithine; Putrescine

## Gene Ontology
Component: cell part; cytoplasm; intracellular part
Function: binding; carbon-carbon lyase activity; carboxy-lyase activity; catalytic activity; cofactor binding; lyase activity; pyridoxal phosphate binding
Process: cellular amino acid and derivative metabolic process; cellular amino acid metabolic process; cellular metabolic process; metabolic process

## References
PMID 9278503, PMID 16738553